Organism: Homo sapiens

Regulation collected from pathway and interaction resources:
- NRBF2 (Nuclear receptor-binding factor 2) inhibits [this complex] [SIGNOR; PMID 24785657]
- PAQR3 (Progestin and adipoQ receptor family member 3) activates [this complex] [SIGNOR; PMID 26834238]

Intercellular roles and location: intracellular

Target: ATG14+BECN1+PIK3C3+PIK3R4
Identifier: complex of Q14457_Q6ZNE5_Q8NEB9_Q99570